# SCF(COI1) ubiquitin ligase complex, variant CUL1-RBX1A-SKP1B
Organism: Arabidopsis thaliana
Complex Portal accession: CPX-1429
Also called: CRL1 complex; Cullin-RING Ligase 1 complex; Cullin-RING ubiquitin Ligase 1 complex; Cullin-Really Interesting New Gene E3 Ligase 1; Cullin-RING E3 ubiquitin ligase 1; SCF-COI1 ubiquitin-ligase complex
Assembly: Heterotetramer

SCF(COI1) is a member of the SCF (Skp1-Cullin-F-box) E3 ubiquitin ligase family, which catalyse the last step of ubiquitination cascade, promoting transfer of ubiquitin from an E2 enzyme to form a covalent bond with a substrate lysine. It perceives jasmonate signal and degrades Jasmonate ZIM Domain (JAZ) proteins, which repress the transcription factor MYC2 (Q39204) that binds to cis-acting elements of jasmonate response genes.

Properties: CUL1 is rigid and elongated and functions as a scaffold in the complex. SKP1B binds to the N-terminal Cullin repeat region 1 of CUL1 (CR1) and acts as an adapter recruiting the F-box protein COI1 which binds jasmonate and the substrate JAZ proteins. RBX1A binds to the C-terminal cullin-homology domain of CUL1 (CH) and recruits the E2 enzyme. N-terminal tri-helical F-box motif of COI1 binds to SKP1B via its C-terminal horseshoe-shaped solenoid domain formed by 18 tandem leucine-rich repeats (LRR). The top surface of the COI1 LRR domain has three long intra-repeat loops (loop-2, loop-12 and loop-14) that are involved in hormone and polypeptide substrate binding. The short Glu200-Val220 sequence of JAZ family protein TIFY10A (Q9LMA8) functions as the JAZ1 degron. Inositol pentakisphosphate functions as a cofactor of COI1 and potentiates jasmonate perception by the complex.

Gene Ontology: jasmonic acid mediated signaling pathway (GO:0009867); response to jasmonic acid (GO:0009753); SCF ubiquitin ligase complex (GO:0019005)

Components:
1. jasmonates (CHEBI:24937), 1 copy
2. zinc(2+) (CHEBI:29105), 3 copies
3. COI1 (Coronatine-insensitive protein 1, UniProt O04197), 1 copy
4. RBX1A (RING-box protein 1a, UniProt Q940X7), 1 copy
5. CUL1 (Cullin-1, UniProt Q94AH6), 1 copy
6. SKP1B (SKP1-like protein 1B, UniProt Q9FHW7), 1 copy

EC: 2.3.2.27
Evidence: biological system reconstruction evidence based on inference from background scientific knowledge used in manual assertion (ECO:0005547)
References: PMID 20927106, PMID 21554755